# A0A0R4J088
Organism: Mus musculus

Ligands in cell-cell communication lists:
1. F10 (Coagulation factor X): listed by OmniPath ligrecextra; PMID 8702971
2. F7 (Coagulation factor VII): listed by OmniPath ligrecextra; stimulation; PMID 12787023, 8598903, 15664864, 8940045, 17145710, 25241761, 26694616, 9414278, 16621549, 9925787, 16289811, 20045964, 12954057, 15504346, 16460932, 17456045, 16125385, 15913999, 16510984, 16412633, 31801825, 15607748, 16487703, 15629154, 15522303, 18640965, 16757484, 17505107
3. Il6 (Interleukin-6): listed by OmniPath ligrecextra; PMID 32196115
4. Plg (Plasminogen): listed by OmniPath ligrecextra; PMID 9490681
5. Tfpi (Tissue factor pathway inhibitor): listed by OmniPath ligrecextra; inhibition; PMID 22197177